Organism: Homo sapiens
Source: CORUM
Cell line: kidney
Purification: anti tag coimmunoprecipitation; cosedimentation through density gradient
Reference: PMID 17355966

Subunits (6):
- SETD1A (SET domain containing 1A, histone lysine methyltransferase): Histone-lysine N-methyltransferase SETD1A
- RBBP5 (RB binding protein 5, histone lysine methyltransferase complex subunit): Retinoblastoma-binding protein 5
- WDR82 (WD repeat domain 82): WD repeat-containing protein 82
- CXXC1 (CXXC finger protein 1): CXXC-type zinc finger protein 1
- WDR5 (WD repeat domain 5): WD repeat-containing protein 5
- ASH2L (ASH2 like, histone lysine methyltransferase complex subunit): Set1/Ash2 histone methyltransferase complex subunit ASH2

Complex: Set1A complex
The SET1A complex is a methyltransferase that produces mono-di- and trimethylated histone H3 at Lysine 4.
Synonyms: SET1-CFP1 complex
Functions: DNA binding; nucleus; DNA topological change; histone H3K4 methyltransferase activity; chromosome organization
